MNXR102347: Phosphatidate phosphatase (n-C12:0)

Reaction: H(+) (MNXM1) + 1,2-Diacyl-sn-glycerol (didodecanoyl, n-C12:0) (MNXM4939) + phosphate (MNXM9) = 1,2-didodecanoyl-sn-glycerol 3-phosphate (MNXM90509) + H2O (WATER)
Mass and charge balanced.
Compounds:
- H(+) (MNXM1; mnx:PROTON), H, charge 1, SMILES [H+]
- 1,2-Diacyl-sn-glycerol (didodecanoyl, n-C12:0) (MNXM4939; biggM:12dgr120), C27H52O5, charge 0, SMILES CCCCCCCCCCCC(=O)OCC(CO)OC(=O)CCCCCCCCCCC
- phosphate (MNXM9; chebi:43474), HO4P, charge -2, SMILES [H]OP(=O)([O-])[O-]
- 1,2-didodecanoyl-sn-glycerol 3-phosphate (MNXM90509; biggM:pa120), C27H52O8P, charge -1, SMILES CCCCCCCCCCCC(=O)OCC(COP(=O)([O-])O)OC(=O)CCCCCCCCCCC
- H2O (WATER; mnx:WATER), H2O, charge 0, SMILES [H]O[H]
EC numbers: 3.1.3.4 (phosphatidate phosphatase)

The same reaction in each source database:
- BiGG PAPA120 (Phosphatidate phosphatase (n-C12:0)): 1,2-Diacyl-sn-glycerol (didodecanoyl, n-C12:0) + Phosphate = H2O H2O + 1,2-didodecanoyl-sn-glycerol 3-phosphate
- BiGG PAPA120pp (Phosphatidate phosphatase (periplasmic, n-C12:0)): 1,2-Diacyl-sn-glycerol (didodecanoyl, n-C12:0) + Phosphate = H2O H2O + 1,2-didodecanoyl-sn-glycerol 3-phosphate
- ModelSEED rxn09062 (Phosphatidate phosphatase (periplasmic, n-C12:0); PAPA120pp; Phosphatidate phosphatase (n-C12:0)): H2O + 1,2-didodecanoyl-sn-glycerol 3-phosphate = Phosphate + H+ + 1,2-Diacyl-sn-glycerol didodecanoyl
- ModelSEED rxn39051 (Phosphatidate phosphatase (n-C12:0); PAPA120): H2O + 1,2-didodecanoyl-sn-glycerol 3-phosphate = Phosphate + H+ + 1,2-Diacyl-sn-glycerol didodecanoyl
